EC 2.7.1.199: protein-Npi-phosphohistidine-D-glucose phosphotransferase (BRENDA) (part 2 of 2)
Reaction: [protein]-Npi-phospho-L-histidine + D-glucose[side 1] = [protein]-L-histidine + D-glucose 6-phosphate[side 2]

Leng, Y.; Vakulskas, C.; Zere, T.; Pickering, B.; Watnick, P.; Babitzke, P.; Romeo, T. Regulation of CsrB/C sRNA decay by EIIAGlc of the phosphoenolpyruvate carbohydrate phosphotransferase system (2016), Mol. Microbiol., 99, 627-639 .
Organisms: Escherichia coli
Function: physiological function (EIIAGlc of the glucose-specific PTS system is required for the normal decay of the sRNAs of carbon storage regulators CsrB and CsrC. It acts by binding to the EAL domain of CsrD. Only the unphosphorylated form of EIIAGlc binds to CsrD in vitro and is capable of activating CsrB/C turnover in vivo)
Post-translational modification: phosphoprotein
Subunits: x * 20000, SDS-PAGE
Names used: EIIAGlc (subunit of the glucose-specific phosphoenolpyruvate:carbohydrate phosphotransferase system)

Jeckelmann, J.M.; Erni, B. Transporters of glucose and other carbohydrates in bacteria (2020), Pflugers Arch., 472, 1129-1153 .
Organisms: Escherichia coli
Protein: ptsG (P69786)
Natural substrates and products: [protein]-Npi-phospho-L-histidine + D-glucose[side 1] -> [protein]-L-histidine + D-glucose 6-phosphate[side 2]
Inhibitors (-): SgrT (allosteric inhibitor)
Post-translational modification: phosphoprotein (the enzyme is phosphorylated at C421 of the B-domain)
Subunits: homodimer (ecIICBGlc is a dimer of subunits consisting of two domains, the N-terminal transport domain IIC and the cytoplasmic phosphorylation domain IIB)
Names used: ecIICBGlc; PtsG

Ruan, H.; Yu, H.; Xu, J. The glucose uptake systems in Corynebacterium glutamicum a review (2020), World J. Microbiol. Biotechnol., 36, 126 .
Organisms: Corynebacterium glutamicum
Natural substrates and products: [protein]-Npi-phospho-L-histidine + D-glucose[side 1] -> [protein]-L-histidine + D-glucose 6-phosphate[side 2]
Function: metabolism (the phosphoenolpyruvate-dependent glucose phosphotransferase system is the major uptake system responsible for transporting glucose, and is involved in glucose translocation and phosphorylation in Corynebacterium glutamicum)
Localisation: membrane
Names used: EIIBCA (catalytic subunit); EIIGlc; phosphoenolpyruvate-dependent glucose phosphotransferase system; PtsG; PTSGlc